Mir377 (MGI:MGI:3619382)
GO-CAM causal activity model. Organism: Mus musculus.

Annotated activities:
- Mir377 acts causally upstream of or within cellular response to phenylalanine [PMID 26822703]